EC 3.4.21.9: enteropeptidase

Reaction catalysed:
- Activation of trypsinogen by selective cleavage of 6-Lys-|-Ile-7 bond
Other names: enterokinase
Comments:
- Activates trypsinogen.
- Not inhibited by protein inhibitors of trypsin.
- Belongs to peptidase family S1.
- Formerly EC 3.4.4.8.
Class: Hydrolases (EC 3.-.-.-) > Acting on peptide bonds (peptidases) (EC 3.4.-.-) > Serine endopeptidases (EC 3.4.21.-)

Swiss-Prot proteins (4 in 4 organisms):
- Bos taurus (Bovine): TMPRSS15 (P98072)
- Homo sapiens (Human): TMPRSS15 (P98073)
- Mus musculus (Mouse): Tmprss15 (P97435)
- Sus scrofa (Pig): TMPRSS15 (P98074)
